Reaction: N-acetyl-alpha-D-glucosaminyl-di-trans,octa-cis-undecaprenyl diphosphate (MNXM1363754) = N-acetyl-alpha-D-galactosaminyl-di-trans,octa-cis-undecaprenyl diphosphate (MNXM1368155)
Mass and charge balanced.
Compounds:
- N-acetyl-alpha-D-glucosaminyl-di-trans,octa-cis-undecaprenyl diphosphate (MNXM1363754; chebi:62959), C63H103NO12P2, charge -2, SMILES CC(=O)N[C@H]1[C@@H](OP(=O)([O-])OP(=O)([O-])OC/C=C(/C)CC/C=C(/C)CC/C=C(/C)CC/C=C(/C)CC/C=C(/C)CC/C=C(/C)CC/C=C(/C)CC/C=C(/C)CC/C=C(\C)CC/C=C(\C)CCC=C(C)C)O[C@H](CO)[C@@H](O)[C@@H]1O
- N-acetyl-alpha-D-galactosaminyl-di-trans,octa-cis-undecaprenyl diphosphate (MNXM1368155; chebi:74214), C63H103NO12P2, charge -2, SMILES CC(=O)N[C@H]1[C@@H](OP(=O)([O-])OP(=O)([O-])OC/C=C(/C)CC/C=C(/C)CC/C=C(/C)CC/C=C(/C)CC/C=C(/C)CC/C=C(/C)CC/C=C(/C)CC/C=C(/C)CC/C=C(\C)CC/C=C(\C)CCC=C(C)C)O[C@H](CO)[C@H](O)[C@@H]1O

The same reaction in each source database:
- MetaCyc: alpha-D-GlcNAc-PP-Und => alpha-D-GalNAc-PP-Und
- Rhea: N-acetyl-alpha-D-glucosaminyl-di-trans,octa-cis-undecaprenyl diphosphate = N-acetyl-alpha-D-galactosaminyl-di-trans,octa-cis-undecaprenyl diphosphate
- ModelSEED: Undecaprenyl diphospho N-acetyl-glucosamine = N-Acetyl-alpha-D-galactosaminyl-diphospho-ditrans,octacis-undecaprenol

Names: N-acetyl-alpha-D-glucosaminyl-diphospho-ditrans,octacis-undecaprenol 4-epimerase
EC numbers: 5.1.3.26 (N-acetyl-alpha-D-glucosaminyl-diphospho-ditrans,octacis-undecaprenol 4-epimerase)
Source identifiers: MetaCyc RXN-14572, Rhea 34103, ModelSEED rxn40323
MetaNetX MNXR196377
